Organism: Salmonella schwarzengrund (strain CVM19633)

Sub-pathway: 2-hydroxy-3-oxobutyl phosphate from D-ribulose 5-phosphate
Step 1 of 1: 3,4-dihydroxy-2-butanone 4-phosphate synthase, gene ribB (SeSA_A3383), UniProt B4TVS9, EC 4.1.99.12
  D-ribulose 5-phosphate = (2S)-2-hydroxy-3-oxobutyl phosphate + formate + H(+) [RHEA:18457]
  Cofactors: Mg(2+), Mn(2+)
  Evidence for the pathway: by sequence model

Sub-pathway: riboflavin from 2-hydroxy-3-oxobutyl phosphate and 5-amino-6-(D-ribitylamino)uracil
Step 1 of 2: 6,7-dimethyl-8-ribityllumazine synthase, gene ribH (SeSA_A0477), UniProt B4TM97, EC 2.5.1.78
  (2S)-2-hydroxy-3-oxobutyl phosphate + 5-amino-6-(D-ribitylamino)uracil = 6,7-dimethyl-8-(1-D-ribityl)lumazine + phosphate + 2 H2O + H(+) [RHEA:26152]
  Function: Catalyzes the formation of 6,7-dimethyl-8-ribityllumazine by condensation of 5-amino-6-(D-ribitylamino)uracil with 3,4-dihydroxy-2-butanone 4-phosphate. This is the penultimate step in the biosynthesis of riboflavin.
  Evidence for the pathway: by sequence model

Pathway: riboflavin biosynthesis (cofactor biosynthesis) in Salmonella schwarzengrund (strain CVM19633).
